Reaction: Heme X located in the Cytochrome-b6/f complex, (MNXM1093147) [side 1] + an oxidized ferredoxin [iron-sulfur] cluster (MNXM178) [side 2] = Heme X located in the Cytochrome-b6/f complex, protonated (MNXM1093148) [side 1] + a reduced ferredoxin [iron-sulfur] cluster (MNXM169) [side 2]
Not balanced or not checked. Transport between compartments.

The same reaction in each source database:
- BiGG: Oxidized ferredoxin [cytosol] + Heme X located in the Cytochrome-b6/f complex, [u] = Reduced ferredoxin [cytosol] + Heme X located in the Cytochrome-b6/f complex, protonated [u]

Names: Cytochrome b6/f complex

Source identifiers: BiGG FQRa
MetaNetX MNXR157467
